Control of Glutamine Metabolism By the Tumor Suppressor Rb
Control of Glutamine Metabolism By the Tumor Suppressor Rb. Miriam R. Reynolds, et al. Oncogene. 2014 Jan 30;33(5):556-566. PMC3918885, F7

The Rb pathway controls glutamine consumption in part through E2F-3 mediated regulation of the glutamine transporter, ASCT2. Intracellularly, glutamine has several downstream biochemical fates, including glutathione, as anaplerotic carbon for the TCA cycle, and as nucleotides and amino acids. The Rb cascade can modulate glutathione synthesis by regulating the expression of gamma-glutamylcysteine ligase (GCLC), which is the rate-limiting step in glutathione production. For TCA anaplerosis, glutamine is converted to glutamate in the mitochondria by glutaminase 1 (GLS1), another Rb-family regulated enzyme, and can enter the TCA cycle as α-ketoglutarate. Glutamine derived carbon, within the TCA, can be further metabolized to oxaloacetate for conversion to additional amino acids, or combined with acetyl-CoA (AcCoA) from pyruvate for citrate synthesis, which is a precursor for fatty acid (FA) production. Ultimately, through regulation of both glucose and glutamine metabolism, the Rb pathway may act to efficiently modulate cellular growth not only by controlling cell cycle progression, but also through facilitating the production of the energy and macromolecules required for cell division. ASCT2: sodium-dependent neutral amino acid transporter type 2; Cys: cysteine; NH4+: ammonium; GSH: reduced glutathione; Gln: glutamine; Glu: glutamate; TCA: tricarboxylate acid cycle
